MIBiG BGC0002898: Lap-1

Organism: Enterococcus caccae  (NCBI taxon 317735)
Biosynthetic class: ribosomal, RiPP (RiPP type LAP; Modifications localized to "core" region shown above by tandem MS, native "core" sequence is unknown.; precursor peptide WP_010770535.1, core SSSKNKSKIQETLFSTNNFSSFRKHGFDSVSFSATSISLSKGNSNGGGGGGGGGGGCCCCCCCCCG)
Locus: NZ_JXKJ01000010.1, positions 129447-132091. Evidence linking the locus to the compound: Heterologous expression [doi:10.1038/s41467-022-33890-w]
Annotation: completeness complete, quality medium, entry retired (validation failed).

Compounds
- Lap-1: C361H546N116O114S11, 8667.0000 Da; class Linear; moieties Linear Azole containing Peptide; structure evidence: Mass spectrometry [doi:10.1038/s41467-022-33890-w]; MS/MS [doi:10.1038/s41467-022-33890-w]

Annotated genes
- WP_010770535.1: precursor

References: doi:10.1038/s41467-022-33890-w